Organism: Bacillus thuringiensis subsp. konkukian (strain 97-27)

Sub-pathway: (S)-lactate from pyruvate
Step 1 of 1: L-lactate dehydrogenase 1, gene ldh1 (BT9727_1763), UniProt Q6HK31, EC 1.1.1.27
  (S)-lactate + NAD(+) = pyruvate + NADH + H(+) [RHEA:23444]
  Regulation: Allosterically activated by fructose 1,6-bisphosphate (FBP).
  Location: Cytoplasm
  Evidence for the pathway: by sequence model
Step 1 of 1: L-lactate dehydrogenase 2, gene ldh2 (BT9727_4600), UniProt Q6HC14, EC 1.1.1.27
  (S)-lactate + NAD(+) = pyruvate + NADH + H(+) [RHEA:23444]
  Regulation: Allosterically activated by fructose 1,6-bisphosphate (FBP).
  Location: Cytoplasm
  Function: Catalyzes the conversion of lactate to pyruvate.
  Evidence for the pathway: by sequence model
Step 1 of 1: L-lactate dehydrogenase 3, gene ldh3 (BT9727_4708), UniProt Q6HBQ8, EC 1.1.1.27
  (S)-lactate + NAD(+) = pyruvate + NADH + H(+) [RHEA:23444]
  Regulation: Allosterically activated by fructose 1,6-bisphosphate (FBP).
  Location: Cytoplasm
  Evidence for the pathway: by sequence model

Pathway: pyruvate fermentation to lactate (fermentation) in Bacillus thuringiensis subsp. konkukian (strain 97-27).
